# glutathione-specific gamma-glutamylcyclotransferase
EC 4.3.2.7
Class: Lyases > Carbon-nitrogen lyases > Amidine-lyases
Systematic name: glutathione gamma-glutamyl cyclotransferase (5-oxo-L-proline producing)
Also called: gamma-GCG; CHAC (gene name); CHAC1 (gene name); CHAC2 (gene name)

[Reaction]
- glutathione = L-cysteinylglycine + 5-oxo-L-proline

[Reactions in KEGG]
- Glutathione <=> Cys-Gly + 5-Oxoproline (R11861)

[Substrates]
- glutathione

[Products]
- L-cysteinylglycine; 5-oxo-L-proline

[Pathways]
- Glutathione metabolism (map00480)
- Metabolic pathways (map01100)

[Comment]
- The enzyme, found in bacteria, fungi and animals, is specific for glutathione (cf. EC 4.3.2.9, gamma-glutamylcyclotransferase). The enzyme acts as a cyclotransferase, cleaving the amide bond via transamidation using the alpha-amine of the L-glutamyl residue, releasing it as the cyclic 5-oxo-L-proline.

[Orthologs]
- glutathione-specific gamma-glutamylcyclotransferase (CHAC, chaC, K07232): human CHAC2, CHAC1; budding yeast GCG1; E. coli chaC

[History]
- EC 4.3.2.7 created 2017

[References]
- Kumar A et al. Mammalian proapoptotic factor ChaC1 and its homologues function as gamma-glutamyl cyclotransferases acting specifically on glutathione. EMBO Rep 13:1095-101 (2012) PMID:23070364
- Kaur A et al. ChaC2, an Enzyme for Slow Turnover of Cytosolic Glutathione. J Biol Chem 292:638-651 (2017) PMID:27913623
